MNXR196456: UDP-N-acetyl-alpha-D-glucosamine:beta-D-Gal-(1->4)-beta-D-GlcNAc-(1->3)-beta-D-Gal-(1->4)-beta-D-GlcNAc-R 6-beta-N-acetylglucosaminyltransferase (configuration-inverting)

Reaction: UDP (MNXM1102128) + a beta-D-Gal-(1->4)-beta-D-GlcNAc-(1->3)-[beta-D-GlcNAc-(1->6)]-beta-D-Gal-(1->4)-N-acetyl-beta-D-GlcNAc derivative (MNXM148367) = UDP-N-acetyl-alpha-D-glucosamine (MNXM1104529) + a beta-D-Gal-(1->4)-beta-D-GlcNAc-(1->3)-beta-D-Gal-(1->4)-beta-D-GlcNAc derivative (MNXM738332)
Not balanced or not checked.
EC numbers: 2.4.1.150 (N-acetyllactosaminide beta-1,6-N-acetylglucosaminyltransferase)

The same reaction in each source database:
- KEGG R11879 (UDP-N-acetyl-alpha-D-glucosamine:beta-D-Gal-(1->4)-beta-D-GlcNAc-(1->3)-beta-D-Gal-(1->4)-beta-D-GlcNAc-R 6-beta-N-acetylglucosaminyltransferase (configuration-inverting)): UDP-N-acetyl-alpha-D-glucosamine + beta-D-Gal-(1->4)-beta-D-GlcNAc-(1->3)-beta-D-Gal-(1->4)-beta-D-GlcNAc-R <=> UDP + beta-D-Gal-(1->4)-beta-D-GlcNAc-(1->3)-[beta-D-GlcNAc-(1->6)]-beta-D-Gal-(1->4)-beta-D-GlcNAc-R
- Rhea 54820: a beta-D-Gal-(1->4)-beta-D-GlcNAc-(1->3)-beta-D-Gal-(1->4)-beta-D-GlcNAc derivative + UDP-N-acetyl-alpha-D-glucosamine = a beta-D-Gal-(1->4)-beta-D-GlcNAc-(1->3)-[beta-D-GlcNAc-(1->6)]-beta-D-Gal-(1->4)-N-acetyl-beta-D-GlcNAc derivative + UDP + H(+)
- ModelSEED rxn45065: UDP-N-acetylglucosamine + i-Antigens = UDP + CPD-16494
